# Insomnia
KEGG disease H01609
Category: Nervous system disease

Insomnia is a common disorder with a prevalence of about 10% in the general population. The most common complaints related to insomnia are difficulty initiating sleep (sleep-onset insomnia), difficulty maintaining sleep due to prolonged nocturnal awakenings (sleep-maintenance insomnia), early morning awakenings, and excessive daytime sleepiness resulting from lack of sleep. Furthermore, insomnia is associated with an increased risk of anxiety and depression, suicidality, and cardiovascular diseases. Currently, cognitive behavioral therapy for insomnia (CBT-I) is recommended as first-line therapy. While behavioral therapies are effective for chronic insomnia in some patients, pharmacotherapy is frequently used when immediate short-term symptom relief is needed. The most effective pharmacologic therapies for insomnia are benzodiazepines, benzodiazepine-receptor agonists, melatonin-receptor agonists, and antidepressants.

Drugs:
  Diphenhydramine hydrochloride
  Doxepin hydrochloride
  Phenobarbital sodium
  Secobarbital sodium
  Estazolam
  Triazolam
  Temazepam
  Quazepam
  Zolpidem tartrate
  Zaleplon
  Eszopiclone
  Ramelteon
  Suvorexant
  Lemborexant
  Daridorexant hydrochloride

Classification:
  Human diseases in ICD-11 classification > 07 Sleep-wake disorders > Insomnia disorders > 7A00  Chronic insomnia
  Human diseases in ICD-11 classification > 07 Sleep-wake disorders > Insomnia disorders > 7A01  Short-term insomnia

Cross-references:
  ICD-11: 7A00 7A01
  ICD-10: F51.0 G47.0
  MeSH: D007319

References:
  Lancee J et al. Guided Online or Face-to-Face Cognitive Behavioral Treatment for Insomnia: A Randomized Wait-List Controlled Trial. Sleep 39:183-91 (2016) doi:10.5665/sleep.5344
  Palagini L et al. Association between stress-related sleep reactivity and cognitive processes in insomnia disorder and insomnia subgroups: preliminary results. Sleep Med 19:101-7 (2016) doi:10.1016/j.sleep.2015.10.020
  Najib J. Eszopiclone, a nonbenzodiazepine sedative-hypnotic agent for the treatment of transient and chronic insomnia. Clin Ther 28:491-516 (2006) PMID:16750462 [drug]
  Schoedel KA et al. Assessment of the Abuse Potential of the Orexin Receptor Antagonist, Suvorexant, Compared With Zolpidem in a Randomized Crossover Study. J Clin Psychopharmacol 36:314-23 (2016) PMID:27253658 [drug]
  Cardinali DP et al. Assessing the efficacy of melatonin to curtail benzodiazepine/Z drug abuse. Pharmacol Res 109:12-23 (2016) PMID:26438969 [drug]
  Passarella S and Duong MT. Diagnosis and treatment of insomnia. Am J Health Syst Pharm 65:927-34 (2008) PMID:18463341 [drug]
  Morin CM et al. Sequential psychological and pharmacological therapies for comorbid and primary insomnia: study protocol for a randomized controlled trial. Trials 17:118 (2016) PMID:26940892 [drug]
